UMP biosynthesis via de novo pathway in Candida glabrata (strain ATCC 2001 / BCRC 20586 / JCM 3761 / NBRC 0622 / NRRL Y-65 / CBS 138) (Yeast) (Nakaseomyces glabratus)

Class: Pyrimidine metabolism

Sub-pathway: orotate from (S)-dihydroorotate (quinone route)
Step 1 of 1: Dihydroorotate dehydrogenase (quinone), mitochondrial, gene URA9 (CAGL0M12881g), UniProt Q6SZS5, EC 1.3.5.2
  (S)-dihydroorotate + a quinone = orotate + a quinol [RHEA:30187]
  Cofactors: FMN
  Location: Mitochondrion inner membrane; Single-pass membrane protein
  Function: Catalyzes the conversion of dihydroorotate to orotate with quinone as electron acceptor.

Sub-pathway: UMP from orotate
Step 2 of 2: Orotidine 5'-phosphate decarboxylase, gene URA3 (CAGL0I03080g), UniProt P33283, EC 4.1.1.23
  orotidine 5'-phosphate + H(+) = UMP + CO2 [RHEA:11596]
